OptFlux repository model iCAC490: glutathione metabolism
Organism: Clostridium acetobutylicum ATCC 824
3 reactions and 3 genes.

- H2O2 + 2 Glutathione → 2 H2O + Glutathione disulfide in the cytoplasm. glutathione:hydrogen-peroxide oxidoreductase (EC 1.11.1.9), encoded by Unassigned.
- ATP + L-Glutamate + 0.47 H+ + L-Cysteine ⇌ ADP + Orthophosphate + gamma-L-Glutamyl-L-cysteine in the cytoplasm. L-glutamate:L-cysteine gamma-ligase (ADP-forming) (EC 6.3.2.2), encoded by CAC1539.
- S-Adenosylmethioninamine + Cadaverine ⇌ 1.03 H+ + 5'-Methylthioadenosine + Aminopropylcadaverine in the cytoplasm. S-adenosylmethioninamine:cadaverine 3-aminopropyltransferase (EC 2.5.1.16), encoded by CAC2602.

Genes: Unassigned, CAC1539, CAC2602